Transcription factor: Ctcfl (CCCTC-binding factor like)
Species: Mus musculus
Database: TRRUST v2
Content: regulatory links found by sentence-based text mining and checked by hand

Activated targets (1):
- Gal3st1 (galactose-3-O-sulfotransferase 1): PMID 20231363
